TCA cycle II (plants and fungi)

Organisms with evidence: Arabidopsis thaliana, Vigna radiata
Source: PlantCyc 17.0

Reaction steps:
1. fumarate + H2O <=> (S)-malate (EC 4.2.1.2; FUMHYDR-RXN)
   enzyme: fumarase [Arabidopsis thaliana], encoded by FUM2 (AT5G50950); evidence: PMID 20202172. Note: FUM2 is one of two fumarase enzymes present in Arabidopsis thaliana col. While FUM1 localizes to the mitochondria, FUM2 appears to be a cytosolic form of the enzyme. FUM2 appears to be required for the formation of fumarate from malate in Arabidopsis leaves. A role for FUM2 in nitrogen assimilation in the light is suggested by the shift from N-containing amino acids to N-free organic acids in fum2 mutants. However, FUM2 does not appear to be required for lipid metabolism and growth in seedlings. The phenotype of reduced fumarate and increased (S)-malate in fum2 mutants suggests that FUM2 primarily catalyzes malate dehydration during the day, however, further enzymatic characterization will be required to establish whether FUM2 also catalyzes the reverse reaction, and, if so, under what conditions.
   follows step 9
2. (S)-malate + NAD+ <=> oxaloacetate + NADH + H+ (EC 1.1.1.37; MALATE-DEH-RXN)
   enzyme: malate dehydrogenase [Arabidopsis thaliana], encoded by pNAD-MDH (AT3G47520); located in chloroplast; evidence: PMID 9774405. Note: The protein encoded by the Arabidopsis thaliana MDH gene was expressed in E. coli. Crude extracts were shown to have malate dehydrogenase activity. The protein was shown to be found in chloroplasts.
   enzyme: malate dehydrogenase (NAD) [Arabidopsis thaliana], encoded by pNAD-MDH (AT3G47520); located in chloroplast; evidence: PMID 9774405. Note: The protein encoded by the Arabidopsis thaliana MDH gene was expressed in E. coli. Crude extracts were shown to have malate dehydrogenase activity. The protein was shown to be found in chloroplasts.
   enzyme: malate dehydrogenase [Arabidopsis thaliana], encoded by mMDH1 (AT1G53240); located in mitochondrion; evidence: PMID 20876337. Note: mMDH1 is one of two mitochondrial malate dehydrogenases in Arabidopsis thaliana, based on a mutant analysis that shows a 30% reduction in total leaf malate dehydrogenase activity in mmdh1-2 mutants. In addition, an mmdh1-2 mmdh2-1 double mutant has 40% lower levels of leaf malate dehydrogenase activity suggesting that both mMDH1 and mMDH2 are active malate dehydrogenases in Arabidopsis. The larger contribution of mMDH1 to the malate dehydrogenase activity is consistent with it being the major isoform found in mitochondria according to proteomic analyses [PMID 18385124, 11743115]. The activity of this enzyme was additionally demonstrated when reintroduction of 35S:mMDH1 into the double mutant restored whole leaf malate dehydrogenase activity. The exclusive mitochondrial localization of these two MDH family members is further supported by the observation thatmmdh1-2 mmdh2-1 double mutants have no detectable mitochondrial malate dehydrogenase activity. They have several other abnormalities, such as slow growth, reduced mitochondrial oxidation, and reduced net carbon dioxide assimilation. Some aspects of the mmdh1-2 mmdh2-1 double mutant's phenotype indicate that the mMDHs in Arabidopsis may act primarily on OAA to promote malate formation in vivo.
   enzyme: malate dehydrogenase (NAD) [Medicago sativa], encoded by cMDH
   enzyme: malate dehydrogenase [Triticum aestivum], encoded by cyMDH
   enzyme: malate dehydrogenase [Arabidopsis thaliana], encoded by PMDH1 (AT2G22780); located in peroxisome; evidence: PMID 17376163. Note: The cDNA encoding a peroxisomal malate dehydrogenase (PMDH1) was identified and characterized in Arabidopsis thaliana. It could be demonstrated that the enzyme is involved in fatty acid β-oxidation through providing NAD to the enzymatic conversion of fatty acyl CoA to acetyl CoA. The enzyme does not participate directly in the glyoxylate cycle as previously discussed.
   enzyme: malate dehydrogenase [Arabidopsis thaliana], encoded by mMDH2 (AT3G15020); located in mitochondrion; evidence: PMID 20876337. Note: mMDH2 is one of two mitochondrial malate dehydrogenases in Arabidopsis thaliana. Although an mdh2-1 mutant does not have an obviously aberrant phenotype, an mmdh1-2 mmdh2-1 double mutant has lower levels of leaf malate dehydrogenase activity (40% reduction) compared to an mmdh1-2 mutant (30% reduction), suggesting that both mMDH1 and mMDH2 are active malate dehydrogenases in Arabidopsis. The larger contribution of mMDH1 to the malate dehydrogenase activity is consistent with it being the major isoform found in mitochondria according to proteomic analyses [PMID 18385124, 11743115]. The exclusive mitochondrial localization of these two MDH family members is further supported by the observation thatmmdh1-2 mmdh2-1 double mutants have no detectable mitochondrial malate dehydrogenase activity. They have several other abnormalities, such as slow growth, reduced mitochondrial oxidation, and reduced net carbon dioxide assimilation. Some aspects of the mmdh1-2 mmdh2-1 double mutant's phenotype indicate that the mMDHs in Arabidopsis may act primarily on OAA to promote malate formation in vivo.
   enzyme: malate dehydrogenase (NAD) [Spinacia oleracea], gene not recorded
   enzyme: malate dehydrogenase (NAD) [Amaranthus cruentus], gene not recorded
   enzyme: malate dehydrogenase [Arabidopsis thaliana], encoded by PMDH2 (AT5G09660); located in peroxisome; evidence: PMID 17376163. Note: The cDNA encoding a peroxisomal malate dehydrogenase (PMDH2) was identified and characterized in Arabidopsis thaliana. It could be demonstrated that the enzyme is involved in fatty acid β-oxidation through providing NAD to the enzymatic conversion of fatty acyl CoA to acetyl CoA. The enzyme does not participate directly in the glyoxylate cycle as previously discussed.
3. acetyl-CoA + H2O + oxaloacetate => citrate + coenzyme A + H+ (EC 2.3.3.3, 2.3.3.16, 2.3.3.1; CITSYN-RXN)
   enzyme: citrate synthase [Arabidopsis thaliana], encoded by AT2G44350; located in mitochondrion; evidence: PMID 2491664, 10427772, 15157177, 18210371. Note: The mitochondrial isoform of citrate synthase is an important enzyme in the TCA cycle. It can also play a role in producing citrate for extrusion from the roots where it can help to improve phosphate uptake [PMID 2491664, 10427772]. Following the original cloning of the cDNA for this gene, it was overexpressed in cultured Daucus carota (carrot) cells. Increased citrate synthase activity was observed in cells expressing the citrate synthase gene compared to wild-type cells and cells transformed with a vector control. In these experiments, the specific activity of the Arabidopsis enzyme could not be measured separately from the endogenous carrot mitochondrial citrate synthase. But, in a cell culture expressing a high level of the Arabidopsis cDNA, the citrate synthase activity was 0.24 μmol (mg protein)-1 min^-1 compared to 0.12 μmol (mg protein)-1 min^-1 in the wild type cells. Proteomic experiments in Arabidopsis have demonstrated that this enzyme localizes in the mitochondria as would be expected for a TCA cycle participant [PMID 10427772, 11743115, 14671022]. However there is some evidence that it is associated with the cell wall fraction and could possibly be secreted. This might have interesting implications for rhizosphere organic acid excretion and phosphate uptake.
   enzyme: citrate synthase [Arabidopsis thaliana], encoded by AT3G58750; located in peroxisome
   enzyme: citrate synthase [Arabidopsis thaliana], encoded by AT2G42790; located in peroxisome; evidence: PMID 15923350. Note: Based on its peroxisomal localization and the phenotype of mutant plants, this protein is believed to function in fatty acid oxidation and not in the TCA cycle or glyoxylate metabolism.
   enzyme: citrate synthase [Daucus carota], encoded by CS; evidence: PMID 11100775. Note: The mitochodrial form of citrate synthase may play an important role in allowing carrot roots to produce and then secrete the organic acid citrate into the soil to improve phosphate uptake [PMID 11100775], Over-expression of this enzyme in Arabidopsis thaliana (Ws ecotype) results in a significant increase in citrate synthase activity. The protein can be detected in its mature form indicating that it has been processed and transported into the mitochondria.
4. citrate <=> cis-aconitate + H2O (EC 4.2.1.3; ACONITATEDEHYDR-RXN)
   enzyme: aconitase [Arabidopsis thaliana], encoded by ACO2 (AT4G26970); evidence: PMID 17013749. Note: ACO2 is an aconitase that can catalyze the conversion of citrate to D-threo-isocitrate through a cis-aconitate intermediate, based on the phenotype of reduced aconitase activity in an aco2 mutant. ACO2 may participate in the TCA cycle and other primary metabolic pathways and it is believed to accumulate in the mitochondria and the cytosol. aco2 mutants have an elevated level of transcripts for CSD2, which encodes a superoxide dismutase, and show enhanced tolerance to oxidative stress. Interestingly, one member of the aconitase family, ACO1, was shown to specifically bind to the 5' UTR of CSD2 in vitro.
   enzyme: aconitase [Arabidopsis thaliana], encoded by ACO3 (AT2G05710); evidence: PMID 17013749. Note: ACO3 is an aconitase that can catalyze the conversion of citrate to D-threo-isocitrate through a cis-aconitate intermediate, based on the phenotype of reduced aconitase activity in an aco3 mutant. ACO3 may participate in the TCA cycle and other primary metabolic pathways and it is believed to accumulate in the mitochondria and the cytosol. aco3 mutants have an elevated level of transcripts for CSD2, which encodes a superoxide dismutase, and show enhanced tolerance to oxidative stress. Interestingly, one member of the aconitase family, ACO1, was shown to specifically bind to the 5' UTR of CSD2 in vitro.
   enzyme: aconitase [Arabidopsis thaliana], encoded by ACO1 (AT4G35830); evidence: PMID 17013749. Note: ACO1 is an aconitase that can catalyze the conversion of citrate to D-threo-isocitrate through a cis-aconitate intermediate, based on the phenotype of reduced aconitase activity in an aco1 mutant. ACO1 may participate in the TCA cycle and other primary metabolic pathways and it is believed to accumulate in the mitochondria and the cytosol. Interestingly, ACO1 can specifically bind to the 5' UTR of CSD2, which encodes a superoxide dismutase, in vitro and can affect the levels of CSD2 transcript accumulation in vivo. Either through this mechanism or other undiscovered mechanisms, ACO1 appears to play a role in the response to oxidative stress in Arabidopsis thaliana.
5. cis-aconitate + H2O <=> D-threo-isocitrate (EC 4.2.1.3; ACONITATEHYDR-RXN)
   enzyme: aconitase [Arabidopsis thaliana], encoded by ACO2 (AT4G26970); evidence: PMID 17013749. Note: ACO2 is an aconitase that can catalyze the conversion of citrate to D-threo-isocitrate through a cis-aconitate intermediate, based on the phenotype of reduced aconitase activity in an aco2 mutant. ACO2 may participate in the TCA cycle and other primary metabolic pathways and it is believed to accumulate in the mitochondria and the cytosol. aco2 mutants have an elevated level of transcripts for CSD2, which encodes a superoxide dismutase, and show enhanced tolerance to oxidative stress. Interestingly, one member of the aconitase family, ACO1, was shown to specifically bind to the 5' UTR of CSD2 in vitro.
   enzyme: aconitase [Arabidopsis thaliana], encoded by ACO3 (AT2G05710); evidence: PMID 17013749. Note: ACO3 is an aconitase that can catalyze the conversion of citrate to D-threo-isocitrate through a cis-aconitate intermediate, based on the phenotype of reduced aconitase activity in an aco3 mutant. ACO3 may participate in the TCA cycle and other primary metabolic pathways and it is believed to accumulate in the mitochondria and the cytosol. aco3 mutants have an elevated level of transcripts for CSD2, which encodes a superoxide dismutase, and show enhanced tolerance to oxidative stress. Interestingly, one member of the aconitase family, ACO1, was shown to specifically bind to the 5' UTR of CSD2 in vitro.
   enzyme: aconitase [Arabidopsis thaliana], encoded by ACO1 (AT4G35830); evidence: PMID 17013749. Note: ACO1 is an aconitase that can catalyze the conversion of citrate to D-threo-isocitrate through a cis-aconitate intermediate, based on the phenotype of reduced aconitase activity in an aco1 mutant. ACO1 may participate in the TCA cycle and other primary metabolic pathways and it is believed to accumulate in the mitochondria and the cytosol. Interestingly, ACO1 can specifically bind to the 5' UTR of CSD2, which encodes a superoxide dismutase, in vitro and can affect the levels of CSD2 transcript accumulation in vivo. Either through this mechanism or other undiscovered mechanisms, ACO1 appears to play a role in the response to oxidative stress in Arabidopsis thaliana.
6. NAD+ + D-threo-isocitrate => 2-oxoglutarate + NADH + CO2 (EC 1.1.1.286, 1.1.1.41; ISOCITRATE-DEHYDROGENASE-NAD+-RXN)
   enzyme: NAD+-dependent isocitrate dehydrogenase regulatory subunit [Arabidopsis thaliana], encoded by IDH-I (AT4G35260); located in mitochondrion; evidence: PMID 17468208. Note: The IDH-I gene is predicted to encode a regulatory subunit of the mitochondrially-localized NAD+-dependent isocitrate lyase [PMID 17468208, 14671022]. idhi mutants have reduced levels of NAD+-dependent isocitrate lyase activity.
   enzyme: NAD+-dependent isocitrate dehydrogenase catalytic subunit [Arabidopsis thaliana], encoded by IDH-V (AT5G03290); located in mitochondrion; evidence: PMID 17468208, 16527867. Note: The IDH-V gene is predicted to encode a catalytic subunit of the mitochondrially-localized NAD+-dependent isocitrate dehydrogenase [PMID 17468208, 14671022]. idhv mutants have reduced levels of NAD+-dependent isocitrate dehydrogenase activity. In addition, IDH-V can functionally complement a yeast idh1 idh 2 NAD+-dependent isocitrate dehydrogenase mutant when co-expressed with an IDH regulatory subunit (IDH-I, IDH-II, or IDH-III).
   enzyme: NAD+-dependent isocitrate dehydrogenase regulatory subunit [Arabidopsis thaliana], encoded by IDH-II (AT2G17130); located in mitochondrion; evidence: PMID 16527867. Note: The IDH-II gene is predicted to encode a regulatory subunit of the mitochondrially-localized NAD+-dependent isocitrate dehydrogenase [PMID 17468208, 14671022]. idhii mutants have reduced levels of NAD+-dependent isocitrate dehydrogenase activity [PMID 17468208]. In addition, IDH-II can functionally complement a yeast idh1 idh 2 NAD+-dependent isocitrate dehydrogenase mutant when co-expressed with an IDH catalytic subunit (IDH-V or IDH-VI).
   enzyme: NAD+-dependent isocitrate dehydrogenase regulatory subunit [Arabidopsis thaliana], encoded by IDH-III (AT4G35650); located in mitochondrion; evidence: PMID 16527867. Note: The IDH-III gene encodes a regulatory subunit of the mitochondrially-localized NAD+-dependent isocitrate lyase based on its ability to functionally complement a mutation in the IDH1 gene from S.cerevisiae [PMID 16527867, 14671022]. Although IDH-III, IDH-I, and IDH-II are all believed to act as regulatory subunits of the NAD+-dependent isocitrate lyase, IDH-III appears to have the most restricted expression pattern and is found primarily in the pollen.
   enzyme: NAD+-dependent isocitrate dehydrogenase [Arabidopsis thaliana], encoded by IDH-V (AT5G03290) + IDH-II (AT2G17130); located in mitochondrion; evidence: PMID 16527867. Note: The mitochondrially-localized NAD+-dependent isocitrate dehydrogenase is a heteromeric complex in all species studied to date including yeast (S.cerevisiae), cows, pigs, tobacco Nicotiana tabacum, and Arabidopsis, though the subunit composition and stoichiometry of the complexes seem to differ between species [PMID 2198251, 16527867, 7287723, 4319243, 9881153]. The Arabidopsis complex appears to be similar to the yeast complex composed of IDH1 and IDH2 where one catalytic and one regulatory are required for activity [PMID 2198251, 16527867, 9881153]. Arabidopsis has three regulatory subunits (IDH-I, IDH-II, and IDH-III) plus two catalytic subunits (IDH-V and IDH-VI). Any of the six potential dimeric combinations of a regulatory and catalytic subunit can functionally complement the yeast idh1 idh2 double mutant, whereas none of the subunits alone have been shown to complement the double mutant. The representative IDH-II / IDH-V complex shown here contains two of the best-characterized subunits. The exact stoichiometry of the subunits in the complex is unknown and it remains possible that multimeric complexes containing one or more different catalytic and regulatory subunits together may also form in planta as suggested for tobacco [PMID 16527867, 9881153]. This enzyme complex is believed to function in the TCA cycle and may participate in nitrogen assimilation pathways as well [PMID 16527867, 17468208].
   enzyme: NAD+-dependent isocitrate dehydrogenase catalytic subunit [Arabidopsis thaliana], encoded by IDH-VI (AT3G09810); located in mitochondrion; evidence: PMID 16527867. Note: The IDH-VI gene is predicted to encode a catalytic subunit of the mitochondrially-localized NAD+-dependent isocitrate lyase [PMID 17468208, 14671022, 16527867]. Its ability to functionally complement an idh1 idh2 double mutant from S.cerevisiae when co-expressed with any of the regulatory subunits (IDH-I, IDH-II, or IDH-III) supports this enzymatic function for IDH-VI.
7. 2-oxoglutarate + coenzyme A + NAD+ => succinyl-CoA + CO2 + NADH (EC 1.2.1.105; 2OXOGLUTARATEDEH-RXN)
   no enzyme is linked to this step in the database
8. succinyl-CoA + ADP + phosphate <=> succinate + coenzyme A + ATP (EC 6.2.1.5; SUCCCOASYN-RXN)
   enzyme: succinyl-CoA synthetase [Glycine max], gene not recorded; evidence: PMID 564714. Note: An enzyme with succinyl-CoA synthetase activity was isolated from soybean (Glycine max) calli. The kinetic characteristics of the enzyme were assessed both on the free enzyme and a Sepharose-bound enzyme preparation. It was demonstrated that the bound enzyme could be stored at 4°C for three months, with only 25% decrease in activity. It was determined that binding of the enzyme to a solid support leads to a significant change in its behaviour.
9. an electron-transfer quinone + succinate [in] <=> an electron-transfer quinol + fumarate [in] (EC 1.3.5.1; RXN-14971)
   enzyme: succinate dehydrogenase [Arabidopsis thaliana], encoded by AT5G66760 + AT5G40650 + SDH3-2 (AT4G32210) + SDH4 (AT2G46505.1) + AT2G46390; located in mitochondrial inner membrane; evidence: PMID 15604729, 12374303. Note: In mitochondria, succinate is oxidized by the membrane-bound enzyme succinate dehydrogenase (complex II). This enzyme complex is composed of flavin adenine dinucleotide and iron-sulfur proteins. This complex which is not involved in the translocation of protons from the mitochondrial matrix to the intermembrane space, ultimately reduces ubiquinone into ubiquinol. The complex contains two major subcomplexes, the larger, water-soluble, complex contains two subunits: Fp and Ip. The Fp (flavor-iron-sulfur protein) subunit covalently binds FAD and has two iron-sulfur proteins of 2Fe-2S configuration called S1 and S2. The Ip subunit contains an iron-sulfur protein of 4Fe-4S configuration called S3. The other subcomplex is hydrophobic and consists of two small polypeptides. Electrons are transferred from FADH2 through S1, S2, S3 to ubiquinone. Complex II is tightly regulated and exists as an inactive form stabilized by binding of oxaloacetate. Incubation with either ATP or ubiquinol activates the enzyme. The inhibitor-binding site as well as the catalytic active site (succinate dehydrogenation) is contained in the larger subcomplex.

Genes (25): FUM2, pNAD-MDH, mMDH1, cMDH, cyMDH, PMDH1, mMDH2, PMDH2, AT2G44350, AT3G58750, AT2G42790, CS, ACO2, ACO3, ACO1, IDH-I, IDH-V, IDH-II, IDH-III, IDH-VI, AT5G66760, AT5G40650, SDH3-2, SDH4, AT2G46390

Identifier: PWY-5690
Pathway class: TCA cycle
Part of: superpathway of cytosolic glycolysis (plants), pyruvate dehydrogenase and TCA cycle
Expected taxonomic range: Eukaryota
References: PMID 564714, 9774405, 15923350, 2198251

Summary:
One of the main differences between the eukaryotic TCA cycle (described in this pathway) and the prokaryotic TCA cycle I (prokaryotic) is that the later contains an alternative route between (S)-malate and oxaloacetate, catalyzed by the enzyme malate:quinone oxidoreductase (EC 1.1.99.16). That enzyme is found in some bacteria, but is absence from most eukaryotes, in which the reaction is catalyzed only by the mitochondrial malate dehydrogenase (EC 1.1.1.37). Another difference concerns the enzyme isocitrate dehydrogenase. Prokaryotes possess only an isocitrate dehydrogenase (NADP-dependent) form, which supports both respiration via the TCA cycle and glutamate biosynthesis for anabolic reactions. Eukaryotes, on the other hand, have two types of the enzyme - NADP-dependent forms (EC 1.1.1.42) and NAD-dependent forms (EC 1.1.1.41). It has been shown that the NADP-dependent enzymes are involved primarily in glutamate biosynthesis, while the NAD-dependent enzymes are involved in respiration [PMID 2198251].
